IL10
Organism: Homo sapiens

Complexes listed under this subunit:
- IL10-IL10RA complex: IL10, IL10RA [CORUM, PDB; PMID 8407942; PDB:1y6k, PDB:1j7v]
- Interleukin-10 complex: IL10 x2 [ComplexPortal; PMID 10443688, 8590020, 35443184, 12513909, 16982608, 21166540, 30995504, 14755292, 33737461; PDB:1INR, PDB:2H24, PDB:2ILK, PDB:1ILK]